# Protein C-terminal S-farnesyl-L-cysteine methyl ester <=> Farnesylcysteine
KEGG reaction R09847

Equation:
Protein C-terminal S-farnesyl-L-cysteine methyl ester <=> Farnesylcysteine

Compounds:
Protein C-terminal S-farnesyl-L-cysteine methyl ester (C04748, C21H35N2O3SR(C2H2NOR)n)
Farnesylcysteine (C19691, C18H31NO2S)

Substrate-product pairs:
Protein C-terminal S-farnesyl-L-cysteine methyl ester / Farnesylcysteine (RC03030)

Pathways:
Terpenoid backbone biosynthesis (map00900)
Biosynthesis of secondary metabolites (map01110)

Comment:
unclear reaction
